Reaction: diphosphate + AMP + L-Lysyl-tRNA = L-lysine + ATP + a tRNALys
Not balanced or not checked.

The same reaction in each source database:
- ModelSEED: ATP + L-Lysine + tRNA(Lys) = PPi + AMP + L-Lysyl-tRNA

Names: L-Lysine:tRNALys ligase (AMP-forming); Lysyl-tRNA synthetase; Lysyl-tRNA synthetase,; R03658; lysine--trna ligase; Lysyl-tRNA synthetase, mitochondrial; MSK1; lysine--tRNA ligase
EC numbers: 6.1.1.6 (lysine--tRNA ligase)
Source identifiers: ModelSEED rxn06442, ModelSEED rxn30164
MetaNetX MNXR145485
